IGSF5 (Homo sapiens): relations recorded in Comparative Toxicogenomics Database
Gene-to-gene relations here were derived automatically, often by joining two papers through a shared chemical. They need not mean that one gene acts on the other.

IGSF5 has its expression controlled by EGF [PMID 24758408]; NOG [PMID 27188386].
IGSF5 is affected by 17beta-estradiol [PMID 24758408]; benzo[a]pyrene [PMID 27901495]; beta-naphthoflavone [PMID 32858204]; dorsomorphin [PMID 27188386]; methylmercury chloride [PMID 28001369]; p-chloromercuribenzoic acid [PMID 26272509, 27188386]; perfluorooctanoic acid [PMID 37738295]; valproic acid [PMID 23179753, 28001369].